# PcaO - Corynebacteriaceae

Organism: Corynebacteriaceae
Source: RegPrecise 3
Regulator type: Transcription factor
Regulation mode: activator
Genomes: Corynebacterium efficiens YS-314 (4 genes); Corynebacterium glutamicum ATCC 13032 (4 genes)
Most common sites: ACCCCCAAAGCTGCTGGTGG, AACCCCTGACCTTCGGGGTT

Regulated gene orthologs, most conserved first:
- pcaH (Protocatechuate 3,4-dioxygenase beta chain (EC 1.13.11.3)): 2 of 2 genomes (CE2301, cg2631)
- pcaG (Protocatechuate 3,4-dioxygenase alpha chain (EC 1.13.11.3)): 2 of 2 genomes (CE2300, cg2630)
- pcaB (3-carboxy-cis,cis-muconate cycloisomerase (EC 5.5.1.2)): 2 of 2 genomes (CE2299, cg2629)
- pcaC (4-carboxymuconolactone decarboxylase (EC 4.1.1.44)): 2 of 2 genomes (CE2298, cg2628)

Biological process: Protocatechuate degradation
Effector: Protocatechuate
Regulator family: LuxR
